One subsystem of iYL1228, a genome-scale metabolic model of Klebsiella pneumoniae subsp. pneumoniae MGH 78578: 218 reactions and 21 genes (part 2 of 2).

- 2-Acyl-sn-glycero-3-phosphoglycerol (n-C16:0) + ATP C10H12N5O13P3 + Hexadecanoate (n-C16:0) -> AMP C10H12N5O7P + Phosphatidylglycerol (dihexadecanoyl, n-C16:0) + Diphosphate in the cytosol. 2-acyl-glycerophospho-glycerol acyltransferase (n-C16:0), encoded by aas [KPN_03245].
- 2-hexadec-9-enoyl-sn-glycerol 3-phosphate + H2O -> Glycerol 3-phosphate + 2 H+ + Hexadecenoate (n-C16:1) in the cytosol. Lysophospholipase L2 (2-acylglycerophosphotidate, n-C16:1), encoded by pldB [KPN_04321].
- 2-Acyl-sn-glycero-3-phosphoethanolamine (n-C16:1) + ATP C10H12N5O13P3 + Hexadecenoate (n-C16:1) -> AMP C10H12N5O7P + Phosphatidylethanolamine (dihexadec-9enoyl, n-C16:1) + Diphosphate in the cytosol. 2-acyl-glycerophospho-ethanolamine acyltransferase (n-C16:1), encoded by aas [KPN_03245].
- 2-Acyl-sn-glycero-3-phosphoglycerol (n-C16:1) + ATP C10H12N5O13P3 + Hexadecenoate (n-C16:1) -> AMP C10H12N5O7P + Phosphatidylglycerol (dihexadec-9-enoyl, n-C16:1) + Diphosphate in the cytosol. 2-acyl-glycerophospho-glycerol acyltransferase (n-C16:1), encoded by aas [KPN_03245].
- 2-octadecanoyl-sn-glycerol 3-phosphate + H2O -> Glycerol 3-phosphate + 2 H+ + Octadecanoate (n-C18:0) in the cytosol. Lysophospholipase L2 (2-acylglycerophosphotidate, n-C18:0) (EC 3.1.1.5), encoded by pldB [KPN_04321].
- 2-Acyl-sn-glycero-3-phosphoethanolamine (n-C18:0) + ATP C10H12N5O13P3 + Octadecanoate (n-C18:0) -> AMP C10H12N5O7P + Phosphatidylethanolamine (dioctadecanoyl, n-C18:0) + Diphosphate in the cytosol. 2-acyl-glycerophospho-ethanolamine acyltransferase (n-C18:0) (EC 2.3.1.40), encoded by aas [KPN_03245].
- 2-Acyl-sn-glycero-3-phosphoglycerol (n-C18:0) + ATP C10H12N5O13P3 + Octadecanoate (n-C18:0) -> AMP C10H12N5O7P + Phosphatidylglycerol (dioctadecanoyl, n-C18:0) + Diphosphate in the cytosol. 2-acyl-glycerophospho-glycerol acyltransferase (n-C18:0), encoded by aas [KPN_03245].
- 2-octadec-11-enoyl-sn-glycerol 3-phosphate + H2O -> Glycerol 3-phosphate + 2 H+ + Octadecenoate (n-C18:1) in the cytosol. Lysophospholipase L2 (2-acylglycerophosphotidate, n-C18:1), encoded by pldB [KPN_04321].
- 2-Acyl-sn-glycero-3-phosphoethanolamine (n-C18:1) + ATP C10H12N5O13P3 + Octadecenoate (n-C18:1) -> AMP C10H12N5O7P + Phosphatidylethanolamine (dioctadec-11-enoyl, n-C18:1) + Diphosphate in the cytosol. 2-acyl-glycerophospho-ethanolamine acyltransferase (n-C18:1), encoded by aas [KPN_03245].
- 2-Acyl-sn-glycero-3-phosphoglycerol (n-C18:1) + ATP C10H12N5O13P3 + Octadecenoate (n-C18:1) -> AMP C10H12N5O7P + Phosphatidylglycerol (dioctadec-11-enoyl, n-C18:1) + Diphosphate in the cytosol. 2-acyl-glycerophospho-glycerol acyltransferase (n-C18:1), encoded by aas [KPN_03245].
- 2-Acyl-sn-glycero-3-phosphoethanolamine (n-C12:0) + H2O -> Dodecanoate (n-C12:0) + Sn-Glycero-3-phosphoethanolamine + H+ in the cytosol. Lysophospholipase L2 (2-acylglycerophosphoethanolamine, n-C12:0), encoded by pldB [KPN_04321].
- 2-Acyl-sn-glycero-3-phosphoethanolamine (n-C14:0) + H2O -> Sn-Glycero-3-phosphoethanolamine + H+ + Tetradecanoate (n-C14:0) in the cytosol. Lysophospholipase L2 (2-acylglycerophosphoethanolamine, n-C14:0), encoded by pldB [KPN_04321].
- 2-Acyl-sn-glycero-3-phosphoethanolamine (n-C14:1) + H2O -> Sn-Glycero-3-phosphoethanolamine + H+ + Tetradecenoate (n-C14:1) in the cytosol. Lysophospholipase L2 (2-acylglycerophosphoethanolamine, n-C14:1), encoded by pldB [KPN_04321].
- 2-Acyl-sn-glycero-3-phosphoethanolamine (n-C16:0) + H2O -> Sn-Glycero-3-phosphoethanolamine + H+ + Hexadecanoate (n-C16:0) in the cytosol. Lysophospholipase L2 (2-acylglycerophosphoethanolamine, n-C16:0) (EC 3.1.1.5), encoded by pldB [KPN_04321].
- 2-Acyl-sn-glycero-3-phosphoethanolamine (n-C16:1) + H2O -> Sn-Glycero-3-phosphoethanolamine + H+ + Hexadecenoate (n-C16:1) in the cytosol. Lysophospholipase L2 (2-acylglycerophosphoethanolamine, n-C16:1), encoded by pldB [KPN_04321].
- 2-Acyl-sn-glycero-3-phosphoethanolamine (n-C18:0) + H2O -> Sn-Glycero-3-phosphoethanolamine + H+ + Octadecanoate (n-C18:0) in the cytosol. Lysophospholipase L2 (2-acylglycerophosphoethanolamine, n-C18:0) (EC 3.1.1.5), encoded by pldB [KPN_04321].
- 2-Acyl-sn-glycero-3-phosphoethanolamine (n-C18:1) + H2O -> Sn-Glycero-3-phosphoethanolamine + H+ + Octadecenoate (n-C18:1) in the cytosol. Lysophospholipase L2 (2-acylglycerophosphoethanolamine, n-C18:1), encoded by pldB [KPN_04321].
- 2-Acyl-sn-glycero-3-phosphoglycerol (n-C12:0) + H2O -> Dodecanoate (n-C12:0) + Glycerophosphoglycerol + H+ in the cytosol. Lysophospholipase L2 (2-acylglycerophosphoglycerol, n-C12:0), encoded by pldB [KPN_04321].
- 2-Acyl-sn-glycero-3-phosphoglycerol (n-C14:0) + H2O -> Glycerophosphoglycerol + H+ + Tetradecanoate (n-C14:0) in the cytosol. Lysophospholipase L2 (2-acylglycerophosphoglycerol, n-C14:0), encoded by pldB [KPN_04321].
- 2-Acyl-sn-glycero-3-phosphoglycerol (n-C14:1) + H2O -> Glycerophosphoglycerol + H+ + Tetradecenoate (n-C14:1) in the cytosol. Lysophospholipase L2 (2-acylglycerophosphoglycerol, n-C14:1), encoded by pldB [KPN_04321].
- 2-Acyl-sn-glycero-3-phosphoglycerol (n-C16:0) + H2O -> Glycerophosphoglycerol + H+ + Hexadecanoate (n-C16:0) in the cytosol. Lysophospholipase L2 (2-acylglycerophosphoglycerol, n-C16:0), encoded by pldB [KPN_04321].
- 2-Acyl-sn-glycero-3-phosphoglycerol (n-C16:1) + H2O -> Glycerophosphoglycerol + H+ + Hexadecenoate (n-C16:1) in the cytosol. Lysophospholipase L2 (2-acylglycerophosphoglycerol, n-C16:1), encoded by pldB [KPN_04321].
- 2-Acyl-sn-glycero-3-phosphoglycerol (n-C18:0) + H2O -> Glycerophosphoglycerol + H+ + Octadecanoate (n-C18:0) in the cytosol. Lysophospholipase L2 (2-acylglycerophosphoglycerol, n-C18:0), encoded by pldB [KPN_04321].
- 2-Acyl-sn-glycero-3-phosphoglycerol (n-C18:1) + H2O -> Glycerophosphoglycerol + H+ + Octadecenoate (n-C18:1) in the cytosol. Lysophospholipase L2 (2-acylglycerophosphoglycerol, n-C18:1), encoded by pldB [KPN_04321].
- 1-hexadec-9-enoyl-sn-glycerol 3-phosphate + H2O -> Glycerol 3-phosphate + H+ + Hexadecenoate (n-C16:1) in the periplasm. Lysophospholipase L1 (2-acylglycerophosphotidate, n-C16:1) (periplasm), encoded by tesA [KPN_00472].
- H2O + 1,2-dioctadecanoyl-sn-glycerol 3-phosphate -> 1,2-Diacyl-sn-glycerol (dioctadecanoyl, n-C18:0) + Phosphate in the periplasm. Phosphatidate phosphatase (periplasmic, n-C18:0), encoded by pgpB [KPN_01274].
- H2O + 1,2-didodecanoyl-sn-glycerol 3-phosphate -> 1,2-Diacyl-sn-glycerol (didodecanoyl, n-C12:0) + Phosphate in the periplasm. Phosphatidate phosphatase (periplasmic, n-C12:0), encoded by pgpB [KPN_01274].
- H2O + 1,2-dioctadec-11-enoyl-sn-glycerol 3-phosphate -> 1,2-Diacyl-sn-glycerol (dioctadec-11-enoyl, n-C18:1) + Phosphate in the periplasm. Phosphatidate phosphatase (periplasmic, n-C18:1), encoded by pgpB [KPN_01274].
- H2O + 1,2-ditetradecanoyl-sn-glycerol 3-phosphate -> 1,2-Diacyl-sn-glycerol (ditetradecanoyl, n-C14:0) + Phosphate in the periplasm. Phosphatidate phosphatase (periplasmic, n-C14:0), encoded by pgpB [KPN_01274].
- H2O + 1,2-ditetradec-7-enoyl-sn-glycerol 3-phosphate -> 1,2-Diacyl-sn-glycerol (ditetradec-7-enoyl, n-C14:1) + Phosphate in the periplasm. Phosphatidate phosphatase (periplasmic, n-C14:1), encoded by pgpB [KPN_01274].
- H2O + 1,2-dihexadecanoyl-sn-glycerol 3-phosphate -> 1,2-Diacyl-sn-glycerol (dihexadecanoyl, n-C16:0) + Phosphate in the periplasm. Phosphatidate phosphatase (periplasmic, n-C16:0) (EC 3.1.3.4), encoded by pgpB [KPN_01274].
- H2O + 1,2-dihexadec-9-enoyl-sn-glycerol 3-phosphate -> 1,2-Diacyl-sn-glycerol (dihexadec-9-enoyl, n-C16:1) + Phosphate in the periplasm. Phosphatidate phosphatase (periplasmic, n-C16:1), encoded by pgpB [KPN_01274].
- H2O + Phosphatidylglycerophosphate (dioctadecanoyl, n-C18:0) -> Phosphatidylglycerol (dioctadecanoyl, n-C18:0) + Phosphate in the periplasm. Phosphatidylglycerol phosphate phosphatase (periplasm, n-C18:0) (EC 3.1.3.27), encoded by pgpA [KPN_00370] or pgpB [KPN_01274].
- 2 Phosphatidylglycerol (dioctadecanoyl, n-C18:0) <-> Cardiolipin (tetraoctadecanoyl, n-C18:0) + Glycerol in the periplasm. Cardiolipin synthase (periplasmic, n-C18:0), encoded by ybhO [KPN_00817] or cls [KPN_02190].
- 2 Phosphatidylglycerol (dioctadec-11-enoyl, n-C18:1) <-> Cardiolipin (tetraoctadec-11-enoyl, n-C18:1) + Glycerol in the periplasm. Cardiolipin synthase (periplasmic, n-C18:1), encoded by cls [KPN_02190] or ybhO [KPN_00817].
- 2 Phosphatidylglycerol (didodecanoyl, n-C12:0) <-> Cardiolipin (tetradodecanoyl, n-C12:0) + Glycerol in the periplasm. Cardiolipin synthase (periplasmic, n-C12:0), encoded by ybhO [KPN_00817] or cls [KPN_02190].
- 2 Phosphatidylglycerol (ditetradecanoyl, n-C14:0) <-> Cardiolipin (tetratetradecanoyl, n-C14:0) + Glycerol in the periplasm. Cardiolipin synthase (periplasmic, n-C14:0), encoded by ybhO [KPN_00817] or cls [KPN_02190].
- 2 Phosphatidylglycerol (ditetradec-7-enoyl, n-C14:1) <-> Cardiolipin (tetratetradec-7-enoyl, n-C14:1) + Glycerol in the periplasm. Cardiolipin synthase (periplasmic, n-C14:1), encoded by ybhO [KPN_00817] or cls [KPN_02190].
- 2 Phosphatidylglycerol (dihexadecanoyl, n-C16:0) <-> Cardiolipin (tetrahexadecanoyl, n-C16:0) + Glycerol in the periplasm. Cardiolipin synthase (periplasmic, n-C16:0), encoded by ybhO [KPN_00817] or cls [KPN_02190].
- 2 Phosphatidylglycerol (dihexadec-9-enoyl, n-C16:1) <-> Cardiolipin (tetrahexadec-9-enoyl, n-C16:1) + Glycerol in the periplasm. Cardiolipin synthase (periplasmic, n-C16:1), encoded by ybhO [KPN_00817] or cls [KPN_02190].
- H2O + Phosphatidylglycerol (dioctadecanoyl, n-C18:0) -> 1-Acyl-sn-glycero-3-phosphoglycerol (n-C18:0) + H+ + Octadecanoate (n-C18:0) in the periplasm. Phospholipase A2 (phosphatidylglycerol, n-C18:0) (periplasm), encoded by pldA [KPN_04316].
- 1-Acyl-sn-glycero-3-phosphoglycerol (n-C18:0) + H2O -> Glycerophosphoglycerol + H+ + Octadecanoate (n-C18:0) in the periplasm. Lysophospholipase L1 (2-acylglycerophosphoglycerol, n-C18:0) (periplasm), encoded by tesA [KPN_00472].
- Glycerophosphoglycerol + H2O -> Glycerol 3-phosphate + Glycerol + H+ in the periplasm. Glycerophosphodiester phosphodiesterase (Glycerophosphoglycerol) (EC 3.1.4.46), encoded by glpQ [KPN_02645].
- H2O + Phosphatidylglycerol (dioctadecanoyl, n-C18:0) -> 2-Acyl-sn-glycero-3-phosphoglycerol (n-C18:0) + H+ + Octadecanoate (n-C18:0) in the periplasm. Phospholipase A1 (phosphatidylglycerol, n-C18:0) (periplasm), encoded by pldA [KPN_04316].
- H2O + Phosphatidylglycerophosphate (dioctadec-11-enoyl, n-C18:1) -> Phosphatidylglycerol (dioctadec-11-enoyl, n-C18:1) + Phosphate in the periplasm. Phosphatidylglycerol phosphate phosphatase (periplasm, n-C18:1) (EC 3.1.3.27), encoded by pgpA [KPN_00370] or pgpB [KPN_01274].
- H2O + Phosphatidylglycerol (dioctadec-11-enoyl, n-C18:1) -> 1-Acyl-sn-glycero-3-phosphoglycerol (n-C18:1) + H+ + Octadecenoate (n-C18:1) in the periplasm. Phospholipase A2 (phosphatidylglycerol, n-C18:1) (periplasm), encoded by pldA [KPN_04316].
- 1-Acyl-sn-glycero-3-phosphoglycerol (n-C18:1) + H2O -> Glycerophosphoglycerol + H+ + Octadecenoate (n-C18:1) in the periplasm. Lysophospholipase L1 (2-acylglycerophosphoglycerol, n-C18:1) (periplasm), encoded by tesA [KPN_00472].
- H2O + Phosphatidylglycerol (dioctadec-11-enoyl, n-C18:1) -> 2-Acyl-sn-glycero-3-phosphoglycerol (n-C18:1) + H+ + Octadecenoate (n-C18:1) in the periplasm. Phospholipase A1 (phosphatidylglycerol, n-C18:1) (periplasm), encoded by pldA [KPN_04316].
- H2O + 1,2-didodecanoyl-sn-glycerol 3-phosphate -> 2-dodecanoyl-sn-glycerol 3-phosphate + Dodecanoate (n-C12:0) in the periplasm. Phospholipase A1 (phosphatidate, n-C12:0) (periplasm) (EC 3.1.1.32), encoded by pldA [KPN_04316].
- H2O + 1,2-ditetradecanoyl-sn-glycerol 3-phosphate -> 2-tetradecanoyl-sn-glycerol 3-phosphate + Tetradecanoate (n-C14:0) in the periplasm. Phospholipase A1 (phosphatidate, n-C14:0) (periplasm) (EC 3.1.1.32), encoded by pldA [KPN_04316].
- H2O + 1,2-ditetradec-7-enoyl-sn-glycerol 3-phosphate -> 2-tetradec-7-enoyl-sn-glycerol 3-phosphate + Tetradecenoate (n-C14:1) in the periplasm. Phospholipase A1 (phosphatidate, n-C14:1) (periplasm) (EC 3.1.1.32), encoded by pldA [KPN_04316].
- H2O + 1,2-dihexadecanoyl-sn-glycerol 3-phosphate -> 2-hexadecanoyl-sn-glycerol 3-phosphate + Hexadecanoate (n-C16:0) in the periplasm. Phospholipase A1 (phosphatidate, n-C16:0) (periplasm) (EC 3.1.1.32), encoded by pldA [KPN_04316].
- H2O + 1,2-dihexadec-9-enoyl-sn-glycerol 3-phosphate -> 2-hexadec-9-enoyl-sn-glycerol 3-phosphate + Hexadecenoate (n-C16:1) in the periplasm. Phospholipase A1 (phosphatidate, n-C16:1) (periplasm), encoded by pldA [KPN_04316].
- H2O + 1,2-dioctadecanoyl-sn-glycerol 3-phosphate -> 2-octadecanoyl-sn-glycerol 3-phosphate + Octadecanoate (n-C18:0) in the periplasm. Phospholipase A1 (phosphatidate, n-C18:0) (periplasm) (EC 3.1.1.32), encoded by pldA [KPN_04316].
- H2O + 1,2-dioctadec-11-enoyl-sn-glycerol 3-phosphate -> 2-octadec-11-enoyl-sn-glycerol 3-phosphate + Octadecenoate (n-C18:1) in the periplasm. Phospholipase A1 (phosphatidate, n-C18:1) (periplasm), encoded by pldA [KPN_04316].
- H2O + Phosphatidylethanolamine (didodecanoyl, n-C12:0) -> 2-Acyl-sn-glycero-3-phosphoethanolamine (n-C12:0) + Dodecanoate (n-C12:0) + H+ in the periplasm. Phospholipase A1 (phosphatidylethanolamine, n-C12:0) (periplasm), encoded by pldA [KPN_04316].
- H2O + Phosphatidylethanolamine (ditetradecanoyl, n-C14:0) -> 2-Acyl-sn-glycero-3-phosphoethanolamine (n-C14:0) + H+ + Tetradecanoate (n-C14:0) in the periplasm. Phospholipase A1 (phosphatidylethanolamine, n-C14:0) (periplasm), encoded by pldA [KPN_04316].
- H2O + Phosphatidylethanolamine (ditetradec-7-enoyl, n-C14:1) -> 2-Acyl-sn-glycero-3-phosphoethanolamine (n-C14:1) + H+ + Tetradecenoate (n-C14:1) in the periplasm. Phospholipase A1 (phosphatidylethanolamine, n-C14:1) (periplasm), encoded by pldA [KPN_04316].
- H2O + Phosphatidylethanolamine (dihexadecanoyl, n-C16:0) -> 2-Acyl-sn-glycero-3-phosphoethanolamine (n-C16:0) + H+ + Hexadecanoate (n-C16:0) in the periplasm. Phospholipase A1 (phosphatidylethanolamine, n-C16:0) (periplasm) (EC 3.1.1.32), encoded by pldA [KPN_04316].
- H2O + Phosphatidylglycerophosphate (didodecanoyl, n-C12:0) -> Phosphatidylglycerol (didodecanoyl, n-C12:0) + Phosphate in the periplasm. Phosphatidylglycerol phosphate phosphatase (periplasm, n-C14:0) (EC 3.1.3.27), encoded by pgpA [KPN_00370] or pgpB [KPN_01274].
- H2O + Phosphatidylglycerol (didodecanoyl, n-C12:0) -> 2-Acyl-sn-glycero-3-phosphoglycerol (n-C12:0) + Dodecanoate (n-C12:0) + H+ in the periplasm. Phospholipase A1 (phosphatidylglycerol, n-C12:0) (periplasm), encoded by pldA [KPN_04316].
- H2O + Phosphatidylglycerol (didodecanoyl, n-C12:0) -> 1-Acyl-sn-glycero-3-phosphoglycerol (n-C12:0) + Dodecanoate (n-C12:0) + H+ in the periplasm. Phospholipase A2 (phosphatidylglycerol, n-C12:0) (periplasm), encoded by pldA [KPN_04316].
- 1-Acyl-sn-glycero-3-phosphoglycerol (n-C12:0) + H2O -> Dodecanoate (n-C12:0) + Glycerophosphoglycerol + H+ in the periplasm. Lysophospholipase L1 (2-acylglycerophosphoglycerol, n-C12:0) (periplasm), encoded by tesA [KPN_00472].
- H2O + Phosphatidylglycerophosphate (ditetradecanoyl, n-C14:0) -> Phosphatidylglycerol (ditetradecanoyl, n-C14:0) + Phosphate in the periplasm. Phosphatidylglycerol phosphate phosphatase (periplasm, n-C14:0), encoded by pgpB [KPN_01274] or pgpA [KPN_00370].
- H2O + Phosphatidylglycerol (ditetradecanoyl, n-C14:0) -> 2-Acyl-sn-glycero-3-phosphoglycerol (n-C14:0) + H+ + Tetradecanoate (n-C14:0) in the periplasm. Phospholipase A1 (phosphatidylglycerol, n-C14:0) (periplasm), encoded by pldA [KPN_04316].
- H2O + Phosphatidylglycerol (ditetradecanoyl, n-C14:0) -> 1-Acyl-sn-glycero-3-phosphoglycerol (n-C14:0) + H+ + Tetradecanoate (n-C14:0) in the periplasm. Phospholipase A2 (phosphatidylglycerol, n-C14:0) (periplasm), encoded by pldA [KPN_04316].
- 1-Acyl-sn-glycero-3-phosphoglycerol (n-C14:0) + H2O -> Glycerophosphoglycerol + H+ + Tetradecanoate (n-C14:0) in the periplasm. Lysophospholipase L1 (2-acylglycerophosphoglycerol, n-C14:0) (periplasm), encoded by tesA [KPN_00472].
- H2O + Phosphatidylethanolamine (dihexadec-9enoyl, n-C16:1) -> 2-Acyl-sn-glycero-3-phosphoethanolamine (n-C16:1) + H+ + Hexadecenoate (n-C16:1) in the periplasm. Phospholipase A1 (phosphatidylethanolamine, n-C16:1) (periplasm), encoded by pldA [KPN_04316].
- H2O + Phosphatidylethanolamine (dioctadecanoyl, n-C18:0) -> 2-Acyl-sn-glycero-3-phosphoethanolamine (n-C18:0) + H+ + Octadecanoate (n-C18:0) in the periplasm. Phospholipase A1 (phosphatidylethanolamine, n-C18:0) (periplasm) (EC 3.1.1.32), encoded by pldA [KPN_04316].
- H2O + Phosphatidylethanolamine (dioctadec-11-enoyl, n-C18:1) -> 2-Acyl-sn-glycero-3-phosphoethanolamine (n-C18:1) + H+ + Octadecenoate (n-C18:1) in the periplasm. Phospholipase A1 (phosphatidylethanolamine, n-C18:1) (periplasm), encoded by pldA [KPN_04316].
- H2O + Phosphatidylglycerophosphate (ditetradec-7-enoyl, n-C14:1) -> Phosphatidylglycerol (ditetradec-7-enoyl, n-C14:1) + Phosphate in the periplasm. Phosphatidylglycerol phosphate phosphatase (periplasm, n-C14:1), encoded by pgpB [KPN_01274] or pgpA [KPN_00370].
- H2O + Phosphatidylglycerol (ditetradec-7-enoyl, n-C14:1) -> 2-Acyl-sn-glycero-3-phosphoglycerol (n-C14:1) + H+ + Tetradecenoate (n-C14:1) in the periplasm. Phospholipase A1 (phosphatidylglycerol, n-C14:1) (periplasm), encoded by pldA [KPN_04316].
- H2O + Phosphatidylglycerol (ditetradec-7-enoyl, n-C14:1) -> 1-Acyl-sn-glycero-3-phosphoglycerol (n-C14:1) + H+ + Tetradecenoate (n-C14:1) in the periplasm. Phospholipase A2 (phosphatidylglycerol, n-C14:1) (periplasm), encoded by pldA [KPN_04316].
- 1-Acyl-sn-glycero-3-phosphoglycerol (n-C14:1) + H2O -> Glycerophosphoglycerol + H+ + Tetradecenoate (n-C14:1) in the periplasm. Lysophospholipase L1 (2-acylglycerophosphoglycerol, n-C14:1) (periplasm), encoded by tesA [KPN_00472].
- H2O + Phosphatidylglycerophosphate (dihexadecanoyl, n-C16:0) -> Phosphatidylglycerol (dihexadecanoyl, n-C16:0) + Phosphate in the periplasm. Phosphatidylglycerol phosphate phosphatase (periplasm, n-C16:0) (EC 3.1.3.27), encoded by pgpA [KPN_00370] or pgpB [KPN_01274].
- H2O + Phosphatidylglycerol (dihexadecanoyl, n-C16:0) -> 2-Acyl-sn-glycero-3-phosphoglycerol (n-C16:0) + H+ + Hexadecanoate (n-C16:0) in the periplasm. Phospholipase A1 (phosphatidylglycerol, n-C16:0) (periplasm), encoded by pldA [KPN_04316].
- H2O + Phosphatidylglycerol (dihexadecanoyl, n-C16:0) -> 1-Acyl-sn-glycero-3-phosphoglycerol (n-C16:0) + H+ + Hexadecanoate (n-C16:0) in the periplasm. Phospholipase A2 (phosphatidylglycerol, n-C16:0) (periplasm), encoded by pldA [KPN_04316].
- 1-Acyl-sn-glycero-3-phosphoglycerol (n-C16:0) + H2O -> Glycerophosphoglycerol + H+ + Hexadecanoate (n-C16:0) in the periplasm. Lysophospholipase L1 (2-acylglycerophosphoglycerol, n-C16:0) (periplasm), encoded by tesA [KPN_00472].
- H2O + Phosphatidylglycerophosphate (dihexadec-9-enoyl, n-C16:1) -> Phosphatidylglycerol (dihexadec-9-enoyl, n-C16:1) + Phosphate in the periplasm. Phosphatidylglycerol phosphate phosphatase (periplasm, n-C16:1) (EC 3.1.3.27), encoded by pgpB [KPN_01274] or pgpA [KPN_00370].
- H2O + Phosphatidylglycerol (dihexadec-9-enoyl, n-C16:1) -> 1-Acyl-sn-glycero-3-phosphoglycerol (n-C16:1) + H+ + Hexadecenoate (n-C16:1) in the periplasm. Phospholipase A2 (phosphatidylglycerol, n-C16:1) (periplasm), encoded by pldA [KPN_04316].
- 1-Acyl-sn-glycero-3-phosphoglycerol (n-C16:1) + H2O -> Glycerophosphoglycerol + H+ + Hexadecenoate (n-C16:1) in the periplasm. Lysophospholipase L1 (2-acylglycerophosphoglycerol, n-C16:1) (periplasm), encoded by tesA [KPN_00472].
- H2O + Phosphatidylglycerol (dihexadec-9-enoyl, n-C16:1) -> 2-Acyl-sn-glycero-3-phosphoglycerol (n-C16:1) + H+ + Hexadecenoate (n-C16:1) in the periplasm. Phospholipase A1 (phosphatidylglycerol, n-C16:1) (periplasm), encoded by pldA [KPN_04316].
- H2O + 1,2-didodecanoyl-sn-glycerol 3-phosphate -> 1-dodecanoyl-sn-glycerol 3-phosphate + Dodecanoate (n-C12:0) + H+ in the periplasm. Phospholipase A2 (phosphatidate, n-C12:0) (periplasm) (EC 3.1.1.4), encoded by pldA [KPN_04316].
- 1-dodecanoyl-sn-glycerol 3-phosphate + H2O -> Dodecanoate (n-C12:0) + Glycerol 3-phosphate + H+ in the periplasm. Lysophospholipase L1 (2-acylglycerophosphotidate, n-C12:0) (periplasm) (EC 3.1.1.5), encoded by tesA [KPN_00472].
- H2O + 1,2-ditetradecanoyl-sn-glycerol 3-phosphate -> 1-tetradecanoyl-sn-glycerol 3-phosphate + H+ + Tetradecanoate (n-C14:0) in the periplasm. Phospholipase A2 (phosphatidate, n-C14:0) (periplasm) (EC 3.1.1.4), encoded by pldA [KPN_04316].
- 1-tetradecanoyl-sn-glycerol 3-phosphate + H2O -> Glycerol 3-phosphate + H+ + Tetradecanoate (n-C14:0) in the periplasm. Lysophospholipase L1 (2-acylglycerophosphotidate, n-C14:0) (periplasm) (EC 3.1.1.5), encoded by tesA [KPN_00472].
- H2O + 1,2-ditetradec-7-enoyl-sn-glycerol 3-phosphate -> 1-tetradec-7-enoyl-sn-glycerol 3-phosphate + H+ + Tetradecenoate (n-C14:1) in the periplasm. Phospholipase A2 (phosphatidate, n-C14:1) (periplasm) (EC 3.1.1.4), encoded by pldA [KPN_04316].
- 1-tetradec-7-enoyl-sn-glycerol 3-phosphate + H2O -> Glycerol 3-phosphate + H+ + Tetradecenoate (n-C14:1) in the periplasm. Lysophospholipase L1 (2-acylglycerophosphotidate, n-C14:1) (periplasm) (EC 3.1.1.5), encoded by tesA [KPN_00472].
- H2O + 1,2-dihexadecanoyl-sn-glycerol 3-phosphate -> 1-hexadecanoyl-sn-glycerol 3-phosphate + H+ + Hexadecanoate (n-C16:0) in the periplasm. Phospholipase A2 (phosphatidate, n-C16:0) (periplasm) (EC 3.1.1.4), encoded by pldA [KPN_04316].
- 1-hexadecanoyl-sn-glycerol 3-phosphate + H2O -> Glycerol 3-phosphate + H+ + Hexadecanoate (n-C16:0) in the periplasm. Lysophospholipase L1 (2-acylglycerophosphotidate, n-C16:0) (periplasm) (EC 3.1.1.5), encoded by tesA [KPN_00472].
- H2O + 1,2-dioctadecanoyl-sn-glycerol 3-phosphate -> 1-octadecanoyl-sn-glycerol 3-phosphate + H+ + Octadecanoate (n-C18:0) in the periplasm. Phospholipase A2 (phosphatidate, n-C18:0) (periplasm) (EC 3.1.1.4), encoded by pldA [KPN_04316].
- 1-octadecanoyl-sn-glycerol 3-phosphate + H2O -> Glycerol 3-phosphate + H+ + Octadecanoate (n-C18:0) in the periplasm. Lysophospholipase L1 (2-acylglycerophosphotidate, n-C18:0) (periplasm) (EC 3.1.1.5), encoded by tesA [KPN_00472].
- H2O + 1,2-dioctadec-11-enoyl-sn-glycerol 3-phosphate -> 1-octadec-11-enoyl-sn-glycerol 3-phosphate + H+ + Octadecenoate (n-C18:1) in the periplasm. Phospholipase A2 (phosphatidate, n-C18:1) (periplasm), encoded by pldA [KPN_04316].
- 1-octadec-11-enoyl-sn-glycerol 3-phosphate + H2O -> Glycerol 3-phosphate + H+ + Octadecenoate (n-C18:1) in the periplasm. Lysophospholipase L1 (2-acylglycerophosphotidate, n-C18:1) (periplasm), encoded by tesA [KPN_00472].
- H2O + Phosphatidylethanolamine (didodecanoyl, n-C12:0) -> 1-Acyl-sn-glycero-3-phosphoethanolamine (n-C12:0) + Dodecanoate (n-C12:0) + H+ in the periplasm. Phospholipase A2 (phosphatidylethanolamine, n-C12:0) (periplasm), encoded by pldA [KPN_04316].
- 1-Acyl-sn-glycero-3-phosphoethanolamine (n-C12:0) + H2O -> Dodecanoate (n-C12:0) + Sn-Glycero-3-phosphoethanolamine + H+ in the periplasm. Lysophospholipase L1 (2-acylglycerophosphoethanolamine, n-C12:0) (periplasm), encoded by tesA [KPN_00472].
- Sn-Glycero-3-phosphoethanolamine + H2O -> Ethanolamine + Glycerol 3-phosphate + H+ in the periplasm. Glycerophosphodiester phosphodiesterase (Glycerophosphoethanolamine) (EC 3.1.4.46, 3.1.4.2), encoded by glpQ [KPN_02645].
- H2O + Phosphatidylethanolamine (ditetradecanoyl, n-C14:0) -> 1-Acyl-sn-glycero-3-phosphoethanolamine (n-C14:0) + H+ + Tetradecanoate (n-C14:0) in the periplasm. Phospholipase A2 (phosphatidylethanolamine, n-C14:0) (periplasm), encoded by pldA [KPN_04316].
- 1-Acyl-sn-glycero-3-phosphoethanolamine (n-C14:0) + H2O -> Sn-Glycero-3-phosphoethanolamine + H+ + Tetradecanoate (n-C14:0) in the periplasm. Lysophospholipase L1 (2-acylglycerophosphoethanolamine, n-C14:0) (periplasm), encoded by tesA [KPN_00472].
- H2O + Phosphatidylethanolamine (ditetradec-7-enoyl, n-C14:1) -> 1-Acyl-sn-glycero-3-phosphoethanolamine (n-C14:1) + H+ + Tetradecenoate (n-C14:1) in the periplasm. Phospholipase A2 (phosphatidylethanolamine, n-C14:1) (periplasm), encoded by pldA [KPN_04316].
- 1-Acyl-sn-glycero-3-phosphoethanolamine (n-C14:1) + H2O -> Sn-Glycero-3-phosphoethanolamine + H+ + Tetradecenoate (n-C14:1) in the periplasm. Lysophospholipase L1 (2-acylglycerophosphoethanolamine, n-C14:1) (periplasm), encoded by tesA [KPN_00472].
- H2O + Phosphatidylethanolamine (dihexadecanoyl, n-C16:0) -> 1-Acyl-sn-glycero-3-phosphoethanolamine (n-C16:0) + H+ + Hexadecanoate (n-C16:0) in the periplasm. Phospholipase A2 (phosphatidylethanolamine, n-C16:0) (periplasm), encoded by pldA [KPN_04316].
- 1-Acyl-sn-glycero-3-phosphoethanolamine (n-C16:0) + H2O -> Sn-Glycero-3-phosphoethanolamine + H+ + Hexadecanoate (n-C16:0) in the periplasm. Lysophospholipase L1 (2-acylglycerophosphoethanolamine, n-C16:0) (periplasm), encoded by tesA [KPN_00472].
- H2O + Phosphatidylethanolamine (dihexadec-9enoyl, n-C16:1) -> 1-Acyl-sn-glycero-3-phosphoethanolamine (n-C16:1) + H+ + Hexadecenoate (n-C16:1) in the periplasm. Phospholipase A2 (phosphatidylethanolamine, n-C16:1) (periplasm), encoded by pldA [KPN_04316].
- 1-Acyl-sn-glycero-3-phosphoethanolamine (n-C16:1) + H2O -> Sn-Glycero-3-phosphoethanolamine + H+ + Hexadecenoate (n-C16:1) in the periplasm. Lysophospholipase L1 (2-acylglycerophosphoethanolamine, n-C16:1) (periplasm), encoded by tesA [KPN_00472].
- H2O + Phosphatidylethanolamine (dioctadecanoyl, n-C18:0) -> 1-Acyl-sn-glycero-3-phosphoethanolamine (n-C18:0) + H+ + Octadecanoate (n-C18:0) in the periplasm. Phospholipase A2 (phosphatidylethanolamine, n-C18:0) (periplasm), encoded by pldA [KPN_04316].
- 1-Acyl-sn-glycero-3-phosphoethanolamine (n-C18:0) + H2O -> Sn-Glycero-3-phosphoethanolamine + H+ + Octadecanoate (n-C18:0) in the periplasm. Lysophospholipase L1 (2-acylglycerophosphoethanolamine, n-C18:0) (periplasm), encoded by tesA [KPN_00472].
- H2O + Phosphatidylethanolamine (dioctadec-11-enoyl, n-C18:1) -> 1-Acyl-sn-glycero-3-phosphoethanolamine (n-C18:1) + H+ + Octadecenoate (n-C18:1) in the periplasm. Phospholipase A2 (phosphatidylethanolamine, n-C18:1) (periplasm), encoded by pldA [KPN_04316].
- 1-Acyl-sn-glycero-3-phosphoethanolamine (n-C18:1) + H2O -> Sn-Glycero-3-phosphoethanolamine + H+ + Octadecenoate (n-C18:1) in the periplasm. Lysophospholipase L1 (2-acylglycerophosphoethanolamine, n-C18:1) (periplasm), encoded by tesA [KPN_00472].

Subsystem: Glycerophospholipid Metabolism